Gluconeogenesis in Leptospira borgpetersenii serovar Hardjo-bovis (strain JB197)

Class: Carbohydrate biosynthesis

Member: Fructose-1,6-bisphosphatase class 1, gene fbp (LBJ_1370), UniProt Q04T19, EC 3.1.3.11
  beta-D-fructose 1,6-bisphosphate + H2O = beta-D-fructose 6-phosphate + phosphate [RHEA:11064]
  Cofactors: Mg(2+)
  Location: Cytoplasm
  Evidence for the pathway: by sequence model
Member: Glucose-6-phosphate isomerase, gene pgi (LBJ_0600), UniProt Q04UY8, EC 5.3.1.9
  alpha-D-glucose 6-phosphate = beta-D-fructose 6-phosphate [RHEA:11816]
  Location: Cytoplasm
  Evidence for the pathway: by sequence model
Member: Triosephosphate isomerase, gene tpiA (LBJ_1218), UniProt Q04TF0, EC 5.3.1.1
  D-glyceraldehyde 3-phosphate = dihydroxyacetone phosphate [RHEA:18585]
  Location: Cytoplasm
  Evidence for the pathway: by sequence model
